Relations of Homo sapiens ITPA in KEGG, through Pathway Commons
The pairs below are inferred automatically from reactions and complexes. Any citations are for those, not for the pair itself.

ITPA catalyses a step that follows the step catalysed by CA1 [PMID 7574487, 10727395, 11101628, 11172051, 11676494, 14600151]; PFKP.